A KEGG ortholog group

[Pathways]
  Kaposi sarcoma-associated herpesvirus infection (map05167)
  Viral carcinogenesis (map05203)

[Networks]
  Kaposi sarcoma-associated herpesvirus (KSHV) (nt06164)
  ERK signaling (cancer) (nt06210)
  PI3K signaling (cancer) (nt06214)
  Calcium signaling (cancer) (nt06220)
  KSHV K1 to PI3K signaling pathway (N00159)
  KSHV K1 to RAS-ERK signaling pathway (N00160)
  KSHV K1 to PI3K-NFKB signaling pathway (N00179)
  KSHV K1 to PLCG-calcineurin signaling pathway (N00180)

[Functional classification]
  KEGG Orthology (KO) > Brite Hierarchies > Viral protein families > Viral proteins
  Viral proteins > dsDNA viruses > Kaposi's sarcoma-associated herpesvirus (Human herpesvirus 8)

Name of this ortholog: KSHV protein K1
KEGG ortholog K21669
Symbol: K1

[References]
  Lee H et al. Identification of an immunoreceptor tyrosine-based activation motif of K1 transforming protein of Kaposi's sarcoma-associated herpesvirus. Mol Cell Biol 18:5219-28 (1998) PMID:9710606
